UDP-N-acetylmuramoyl-L-alanyl-D-glutamyl-6-carboxy-L-lysyl-D-alanyl- D-alanine (cpd02968) in ModelSEED biochemistry

formula C41H61N9O28P2, charge -4, mass 1189.0

Synonyms: UDP-N-acetylmuramoyl-L-alanyl-D-glutamyl-meso-2,6-diaminopimeloyl-D- alanyl-D-alanine; UDP-N-acetylmuramoyl-L-alanyl-D-glutamyl-meso-2-6-diaminopimeloyl-D-alanyl-D-alanine

BiGG uggmda, ugmda

Formed in:
- ATP + Ala-Ala + UDP-N-acetylmuramoyl-L-alanyl-D-gamma-glutamyl-meso-2-6-diaminopimelate <=> ADP + Phosphate + H+ + UDP-N-acetylmuramoyl-L-alanyl-D-glutamyl-6-carboxy-L-lysyl-D-alanyl- D-alanine (rxn03164, EC 6.3.2.10, 6.3.2.15)
Consumed in:
- Undecaprenylphosphate + UDP-N-acetylmuramoyl-L-alanyl-D-glutamyl-6-carboxy-L-lysyl-D-alanyl- D-alanine <=> UMP + Undecaprenyl-diphospho-N-acetylmuramoyl-L-alanyl-D-glutamyl-meso-2-6-diaminopimeloyl-D-alanyl-D-alanine (rxn03904, EC 2.7.8.13)
- H2O + UDP-N-acetylmuramoyl-L-alanyl-D-glutamyl-6-carboxy-L-lysyl-D-alanyl- D-alanine <=> D-Alanine + UDP-N-acetylmuramoyl-L-Ala-D-gamma-Glu-6-carboxy-L-Lys-D-Ala (rxn14135, EC 3.4.17.8)